Curated chemical-gene interactions, Comparative Toxicogenomics Database
Organism: Rattus norvegicus

The compound results in increased expression of protein:
- Tat (PMID 2882798)

Compound: Ultroser G (MeSH C044609)
